L-threonine:NAD+ oxidoreductase
KEGG reaction R01465

Equation
L-Threonine + NAD+ <=> L-2-Amino-3-oxobutanoic acid + NADH + H+

Compounds
* NAD+ (C00003, C21H28N7O14P2)
* NADH (C00004, C21H29N7O14P2)
* H+ (C00080, H)
* L-Threonine (C00188, C4H9NO3)
* L-2-Amino-3-oxobutanoic acid (C03508, C4H7NO3)

Substrate-product pairs
* NAD+ / NADH (RC00001)
* L-Threonine / L-2-Amino-3-oxobutanoic acid (RC00525)

Pathways
* Glycine, serine and threonine metabolism (map00260)
* Metabolic pathways (map01100)

Enzymes
* L-threonine 3-dehydrogenase (EC 1.1.1.103)

Orthologs
* threonine 3-dehydrogenase (tdh, K00060): E. coli tdh
* threonine 3-dehydrogenase (TDH, K15789)

Cross-references
* RHEA: 13164
